Reaction: cyclic dehypoxanthine futalosine lyase (dihydroxyacetone-forming)
KEGG reaction R08589

## Equation
Cyclic dehypoxanthine futalosine <=> 1,4-Dihydroxy-6-naphthoate + Glycerone

## Compounds
  Glycerone (C00184, C3H6O3)
  Cyclic dehypoxanthine futalosine (C17017, C14H14O7)
  1,4-Dihydroxy-6-naphthoate (C17018, C11H8O4)

## Substrate-product pairs
  Cyclic dehypoxanthine futalosine / 1,4-Dihydroxy-6-naphthoate (RC02330)

## Pathways
  Ubiquinone and other terpenoid-quinone biosynthesis (map00130)
  Metabolic pathways (map01100)
  Biosynthesis of secondary metabolites (map01110)
  Biosynthesis of cofactors (map01240)

## Modules
  Menaquinone biosynthesis, futalosine pathway (M00930)
  Menaquinone biosynthesis, modified futalosine pathway (M00931)

## Enzymes
  5,8-dihydroxy-2-naphthoate synthase (EC 4.1.99.29)
  (EC 1.14.-.-)

## Orthologs
  5,8-dihydroxy-2-naphthoate synthase (mqnD, K11785)
